AADAT (Homo sapiens): relations recorded in Comparative Toxicogenomics Database
Gene-to-gene relations here were derived automatically, often by joining two papers through a shared chemical. They need not mean that one gene acts on the other.

AADAT has its expression controlled by TGFB1 [PMID 30165855].
AADAT is affected by 17beta-estradiol [PMID 30165855]; 17beta-hydroxy-5alpha-androstan-3-one [PMID 29581250]; BKM120 [PMID 36139627]; Copper [PMID 20971185]; aflatoxin B1 [PMID 19770486, 21632981]; aristolochic acid A [PMID 33212167]; benzo[a]pyrene [PMID 19770486, 21632981]; benzo[a]pyrene diol epoxide I [PMID 20018196]; dicrotophos [PMID 28302478]; doxorubicin [PMID 29803840]; enzalutamide [PMID 29581250]; paracetamol [PMID 25704631, 29246445]; quercetin [PMID 21632981]; sotorasib [PMID 36139627]; sunitinib [PMID 31533062]; trametinib [PMID 36139627]; uranium atom [PMID 15672453]; valproic acid [PMID 25979313]; zoledronic acid [PMID 24714768].